Schematic diagram of the flavonoid biosynthetic pathway
Flavonoid Accumulation Patterns of Transparent Testa Mutants of Arabidopsis. Wendy Ann Peer, et al. Plant Physiol. 2001 Jun;126(2):536-548. PMC111147, F1

Schematic diagram of the flavonoid biosynthetic pathway. CHS, chalcone synthase; CHI, chalcone isomerase; F3H, flavanone 3-hydroxylase; F3′H, flavonoid 3′-hydroxylase; FLS, flavonol synthase; DFR, dihyroflavonol 4-reducatase. Specific tt mutations are indicated. Each enzyme product can potentially undergo glycosylation.

Text mining of the figure suggests these Homo sapiens genes: LYST
